Relations of Homo sapiens UBIAD1 in HumanCyc, through Pathway Commons
Pathway Commons derived these pairs by rule from the database's reactions. Any PMIDs belong to those reactions, and may not test the pair.

UBIAD1 catalyses a step that follows the step catalysed by GGPS1 [PMID 16698791, 20953171].